cyanase (EC 4.2.1.104): catalytic mechanism

Cyanate lyase activity is present in some but not all bacteria. The enzyme detoxifies the cyanate ion, which reacts with nucleophilic groups of proteins. The enzyme is a decamer with unusual 5/2 (D2) symmetry, forming a pentamer of dimers. The active site is dyadic and made up of residues from two adjacent dimers. There are 5 active sites per decamer. The protein fold is unique but shows some similarity to DNA binding proteins such as 434 repressor, but the enzyme is not thought to bind DNA in vivo.
Reference protein: Cyanate hydratase, cynS (P00816) of Escherichia coli (strain K12)
Reaction: cyanate (CHEBI:29195) + hydrogencarbonate (CHEBI:17544) + 3 hydron (CHEBI:15378) => 2 carbon dioxide (CHEBI:16526) + ammonium (CHEBI:28938)

Catalytic residues:
- Glu99 (Glu99 in PDB 1dw9 chain D, CATH 3.30.1160.10): enhance reactivity
- Arg96 (Arg96 in PDB 1dw9 chain D, CATH 3.30.1160.10): electrostatic stabiliser
- Ser122 (Ser122 in PDB 1dw9 chain A, CATH 3.30.1160.10): electrostatic stabiliser

Mechanism proposal 1 (rating 3 of 3): Although the exact mechanism and roles of the catalytic residues are currently unclear. It has been suggested that the cyanate carbon atom is activated by water molecule (activated by Glu99) to make it more electrophilic, and a nucleophilic attack by the bicarbonate carboxylate oxygen results in the formation of the proposed dianion intermediate (stabilised by Arg96 and possibly Ser122). This intermediate then decarboxylates to CO2 and carbamate. The structure of the catalytic site suggests that ‘on-the-enzyme’ decarboxylation of the dianion is likely, as opposed to dissociation and subsequent nonenzymatic decarboxylation.
Step 1. 
References: Structure of cyanase reveals that a novel dimeric and decameric arrangement of subunits is required for formation of the enzyme active site. (PMID:10801492)
